# Pancreatic Endocrine Carcinoma
Organism: Homo sapiens
Source: DisGeNet, disease

Members (3):
ATRX, DAXX, MEN1